A compound

Properties
Formula: C15H26O
Exact mass: 222.1984
Mol weight: 222.37

Reactions
trans,trans-Farnesyl diphosphate + H2O <=> this compound + Diphosphate (R09896, EC 4.2.3.96)

Pathways
Sesquiterpenoid and triterpenoid biosynthesis (map00909)

Classification
Phytochemical compounds > Terpenoids > Sesquiterpenoids (C15) > Others

This compound is Avermitilol.
KEGG compound C20181

Cross-references
PubChem: 163311924
